MNXR104601: Transport of stearidonylcoa into peroxisomes.

Reaction: (6Z,9Z,12Z,15Z)-octadecatetraenoyl-CoA [side 1] + H(+) [side 2] + ADP [side 2] + phosphate [side 2] = (6Z,9Z,12Z,15Z)-octadecatetraenoyl-CoA [side 2] + ATP [side 2] + H2O [side 2]
Mass and charge balanced. Transport between compartments.
Compounds:
- (6Z,9Z,12Z,15Z)-octadecatetraenoyl-CoA (MNXM1103967; chebi:71489), C39H58N7O17P3S, charge -4, SMILES CC/C=C\C/C=C\C/C=C\C/C=C\CCCCC(=O)SCCNC(=O)CCNC(=O)[C@H](O)C(C)(C)COP(=O)([O-])OP(=O)([O-])OC[C@H]1O[C@@H](N2C=NC3=C2N=CN=C3N)[C@H](O)[C@@H]1OP(=O)([O-])[O-]
- H(+) (MNXM1; mnx:PROTON), H, charge 1, SMILES [H+]
- ADP (MNXM40333; chebi:456216), C10H12N5O10P2, charge -3, SMILES NC1=NC=NC2=C1N=CN2[C@@H]1O[C@H](COP(=O)([O-])OP(=O)([O-])[O-])[C@@H](O)[C@H]1O
- phosphate (MNXM9; chebi:43474), HO4P, charge -2, SMILES [H]OP(=O)([O-])[O-]
- ATP (MNXM3; chebi:30616), C10H12N5O13P3, charge -4, SMILES NC1=NC=NC2=C1N=CN2[C@@H]1O[C@H](COP(=O)([O-])OP(=O)([O-])OP(=O)([O-])[O-])[C@@H](O)[C@H]1O
- H2O (WATER; mnx:WATER), H2O, charge 0, SMILES [H]O[H]

The same reaction in each source database:
- BiGG STRDNCCOAtxc (Transport of stearidonylcoa into peroxisomes.): ADP C10H12N5O10P2 [cytosol] + H+ [cytosol] + Phosphate [cytosol] + Stearidonyl coenzyme A [peroxisome] = ATP C10H12N5O13P3 [cytosol] + H2O H2O [cytosol] + Stearidonyl coenzyme A [cytosol]
- VMH STRDNCCOAtxc: Water [cytosol] + ATP [cytosol] + stearidonyl coenzyme A [cytosol] => h [cytosol] + ADP [cytosol] + hydrogenphosphate [cytosol] + stearidonyl coenzyme A [peroxisome]
